Organism: Saccharopolyspora erythraea NRRL 2338
Source: RegPrecise 3
Regulator type: Transcription factor
Regulation mode: repressor
Size: 3 genes in 2 operons
Method: comparative genomics reconstruction; positions are relative to the first gene's start codon

Regulated operons:
- groL2. Sites: CTTGCACTCGCCACGCGAGAGTGCTAA at -215 (score 6.8); CTGGCACTCAGCAAGGTCGAGTGCCAG at -180 (score 6.8). Genes: groL2 (SACE_0527): Heat shock protein 60 family chaperone GroEL.
- groS-groL. Site: CTGGCACTCGCGTGGGTAGAGTGCTAG at -131 (score 6.8). Genes: groS (SACE_6715): Heat shock protein 60 family co-chaperone GroES; groL (SACE_6714): Heat shock protein 60 family chaperone GroEL.

Regulon: HrcA regulon
Biological process: Heat shock response
Effector: Heat shock
Regulator family: HrcA
Regulator locus tag: SACE_1479
Regulog: HrcA - Frankineae/Propionibacterineae/Pseudonocardiaceae
